Pathway figure: YAP/TAZ activity is tightly regulated via Hippo signaling
Paper: The Hippo-YAP Signaling Pathway in Osteoarthritis and Rheumatoid Arthritis. Min Li, et al. J Inflamm Res. 2024;17(NA). PMC10891274, F1
Automatic matches of the figure's words to Homo sapiens gene names (unchecked): MST1, MOB1B, MOB1A, LATS1, LATS2, BPI, TEAD4, TEAD3, TEAD1, TEAD2

Caption: YAP/TAZ activity is tightly regulated via Hippo signaling. YAP/TAZ subcellular localization and transcriptional co-activator activity in specific contexts are mainly regulated by phosphorylation events. When core Hippo signaling are activated, YAP/TAZ are phosphorylated and promoted to be degradation in cytoplasmic, whereas an inactive Hippo kinase cascade could result in the transportation of YAP/TAZ from cytoplasm to the nucleus and the nuclear accumulation of YAP/TAZ. YAP/TAZ act as prominent links in the Hippo-YAP/TAZ signaling pathway and integrators of several other signal pathways
